EC 1.14.11.53: mRNA N6-methyladenine demethylase (BRENDA) (part 2 of 2)
Reaction: N6-methyladenine in mRNA + 2-oxoglutarate + O2 = adenine in mRNA + formaldehyde + succinate + CO2

Du, T.; Li, G.; Yang, J.; Ma, K. RNA demethylase Alkbh5 is widely expressed in neurons and decreased during brain development (2020), Brain Res. Bull., 163, 150-159 .
Organisms: Mus musculus
Protein: Alkbh5 (Q3TSG4)
Localisation: nucleus (sequence contained a putative nuclear localization signal)
Source tissue: brain (highly expressed during the embryonic development of the brain and decreases in the late brain development); cerebellum (high expression in adult mouse brain); neuron (Alkbh5 is mainly colocalized with neuronal marker NeuN); olfactory bulb (high expression in adult mouse brain)

Jiang, Z.X.; Wang, Y.N.; Li, Z.Y.; Dai, Z.H.; He, Y.; Chu, K.; Gu, J.Y.; Ji, Y.X.; Sun, N.X.; Yang, F.; Li, W. The m6A mRNA demethylase FTO in granulosa cells retards FOS-dependent ovarian aging (2021), Cell Death Dis., 12, 744 .
Organisms: Homo sapiens
Protein: FTO (Q9C0B1) (isoform FTO)
Function: physiological function (FTO acts as a senescence-retarding protein via N6-methyladenosine, and transcription factor subunit FOS knockdown significantly alleviates the aging of FTO-knockdown granulosa cells. FTO-knockdown granulosa cells show faster aging-related phenotypes, and increased N6-methyladenosine levels are found in the FOS-mRNA 3'UTR)
Source tissue: COV434 cell; granulosa cell (of ovaries, N6-methyladenosine increases in granulosa cells of human aged ovaries , while FTO-knockdown granulosa cells show faster aging-related phenotypes); KGN cell; ovary (m6A demethylase FTO is downregulated and N6-methyladenosine increases in granulosa cells of human aged ovaries)

Feng, L.; Fan, Y.; Zhou, J.; Li, S.; Zhang, X. The RNA demethylase ALKBH5 promotes osteoblast differentiation by modulating Runx2 mRNA stability (2021), FEBS Lett., 595, 2007-2014 .
Organisms: Rattus norvegicus
Protein: Alkbh5 (D3ZKD3)
Function: physiological function (ALKBH5 mRNA and protein expression are upregulated during osteoblast differentiation. ALKBH5 knockdown suppresses osteoblast differentiation, mineralization, and the expression of osteogenic biomarkers. ALKBH5 overexpression promotes osteogenesis. Knockdown of ALKBH5 significantly impaires the mRNA stability of the transcription factor Runx2)
Expression: up-regulated (ALKBH5 mRNA and protein expression are upregulated during osteoblast differentiation)
Source tissue: osteoblast

Martinez-Perez, M.; Gomez-Mena, C.; Alvarado-Marchena, L.; Nadi, R.; Micol, J.L.; Pallas, V.; Aparicio, F. The m6A RNA Demethylase ALKBH9B plays a critical role for vascular movement of alfalfa mosaic virus in Arabidopsis (2021), Front. Microbiol., 12, 745576 .
Organisms: Arabidopsis thaliana
Protein: ALKBH9B (Q9SL49)
Function: isoforms ALKBH9A and ALKBH9C are not involved in alfalfa mosaic virus infrection; physiological function (ALKBH9B might be required by alfalfa mosaic virus to invade the vascular tissues. Alfalfa mosaic virus cell-to-cell movement among mesophyll cells is reduced in the absence of ALKBH9B and absence of ALKBH9B affects the viral replication cycle)
Names used: ALKBH9B

Tang, J.; Yang, J.; Duan, H.; Jia, G. ALKBH10B, an mRNA m6A demethylase, modulates ABA response during seed germination in Arabidopsis (2021), Front. Plant Sci., 12, 712713 .
Organisms: Arabidopsis thaliana
Protein: ALKBH10B (Q9ZT92) (isoform ALKBH10B)
Function: physiological function (ALKBH10B mutants are hypersensitive to abscisic acid, osmotic and salt stress during seed germination. The expression of several abscisic acid response genes is upregulated in the mutants. abscisic acid signaling genes, including PYR1, PYL7, PYL9, ABI1, and SnRK2.2 are N6-methyladenine-hypermethylated in the mutants after abscisic acid treatment)
Expression: up-regulated (expression of ALKBH10B is increased in response to abscisic acid, osmotic, and salt stress)
Source tissue: seed
Names used: ALKBH10B

Zhang, J.; Guo, S.; Piao, H.; Wang, Y.; Wu, Y.; Meng, X.; Yang, D.; Zheng, Z.; Zhao, Y. ALKBH5 promotes invasion and metastasis of gastric cancer by decreasing methylation of the lncRNA NEAT1 (2019), J. Physiol. Biochem., 75, 379-389 .
Organisms: Homo sapiens
Protein: ALKBH5 (Q6P6C2)
Substrates and products: N6-methyladenine in NEAT1 + 2-oxoglutarate + O2 -> adenine in NEAT1 + formaldehyde + succinate + CO2 (substrate i.e. nuclear paraspeckle assembly transcript 1)
Function: physiological function (substrate NEAT1 is a potential binding long noncoding lncRNA of ALKBH5. NEAT1 is overexpressed in gastric cancer cells and tissue. Knockdown of NEAT1 significantly represses invasion and metastasis of gastric cancer cells. ALKBH5 affects the m6A level of NEAT1. The binding of ALKBH5 and NEAT1 influences the expression of EZH2 (a subunit of the polycomb repressive complex) and thus affects gastric cancer invasion and metastasis)
Source tissue: BGC-823 cell; GES-1 cell; SGC-7901 cell
Application: medicine (substrate NEAT1 is a potential binding long noncoding lncRNA of ALKBH5. NEAT1 is overexpressed in gastric cancer cells and tissue. Knockdown of NEAT1 significantly represses invasion and metastasis of gastric cancer cells. ALKBH5 affects the m6A level of NEAT1. The binding of ALKBH5 and NEAT1 influences the expression of EZH2 (a subunit of the polycomb repressive complex) and thus affects gastric cancer invasion and metastasis)
Names used: ALKBH5; alkylation repair homolog protein 5

Niu, Y.; Lin, Z.; Wan, A.; Chen, H.; Liang, H.; Sun, L.; Wang, Y.; Li, X.; Xiong, X.F.; Wei, B.; Wu, X.; Wan, G. RNA N6-methyladenosine demethylase FTO promotes breast tumor progression through inhibiting BNIP3 (2019), Mol. Cancer, 18, 46 .
Organisms: Homo sapiens
Protein: FTO (Q9C0B1)
Source tissue: breast cancer cell
Application: medicine (FTO is up-regulated in human breast cancer. High level of FTO is significantly associated with lower survival rates in patients with breast cancer. FTO promotes breast cancer cell proliferation, colony formation and metastasis in vitro and in vivo. BNIP3, a pro-apoptosis gene, is a downstream target of FTO-mediated m6A modification. BNIP3 acts as a tumor suppressor and is negatively correlated with FTO expression in clinical breast cancer patients. BNIP3 dramatically alleviates FTO-dependent tumor growth retardation and metastasis)

Yue, B.; Cui, R.; Zheng, R.; Jin, W.; Song, C.; Bao, T.; Wang, M.; Yu, F.; Zhao, E. Essential role of ALKBH5-mediated RNA demethylation modification in bile acid-induced gastric intestinal metaplasia (2021), Mol. Ther. Nucleic Acids, 26, 458-472 .
Organisms: Homo sapiens
Protein: ALKBH5 (Q6P6C2)
Substrates and products: N6-methyladenine in ZNF333 mRNA + 2-oxoglutarate + O2 -> adenine in ZNF333 mRNA + formaldehyde + succinate + CO2
Function: physiological function (ALKBH5 demethylates zinc finger protein ZNF333 mRNA, leading to enhanced ZNF333 expression by abolishing m6A-YTHDF2-dependent mRNA degradation. ALKBH5 activates CDX2 and downstream intestinal markers by targeting the ZNF333/CYLD axis and activating NF-kappaB signaling. p65, the key transcription factor of the canonical NF-kappaB pathway, enhances the transcription activity of ALKBH5 in the nucleus. ALKBH5 levels are positively correlated with ZNF333 and CDX2 levels in gastric intestinal metaplasia tissues)
Source tissue: gastric cancer cell; stomach
Names used: alkylation repair homolog protein 5

Yang, S.; Wei, J.; Cui, Y.H.; Park, G.; Shah, P.; Deng, Y.; Aplin, A.E.; Lu, Z.; Hwang, S.; He, C.; He, Y.Y. m6A mRNA demethylase FTO regulates melanoma tumorigenicity and response to anti-PD-1 blockade (2019), Nat. Commun., 10, 2782 .
Organisms: Homo sapiens, Mus musculus
Protein: FTO (Q9C0B1) [Homo sapiens]; Fto (Q8BGW1) [Mus musculus]
Function: physiological function (knockdown of FTO increases m6A methylation in critical protumorigenic melanoma cell-intrinsic genes including PD-1, CXCR4, and SOX10, leading to increased RNA decay through the m6A reader YTHDF2. Knockdown of FTO sensitizes melanoma cells to interferon gamma) [Homo sapiens]; physiological function (knockdown of FTO increases m6A methylation in critical protumorigenic melanoma cell-intrinsic genes including PD-1, CXCR4, and SOX10, leading to increased RNA decay through the m6A reader YTHDF2. Knockdown of FTO sensitizes melanoma cells to interferon gamma and sensitizes melanoma to anti-PD-1 treatment in mice) [Mus musculus]
Source tissue: 624 cell [Homo sapiens, Mus musculus]
Application: medicine (FTO level is increased in human melanoma. Knockdown of FTO increases m6A methylation in critical protumorigenic melanoma cell-intrinsic genes including PD-1, CXCR4, and SOX10, leading to increased RNA decay through the m6A reader YTHDF2. Knockdown of FTO sensitizes melanoma cells to interferon gamma) [Homo sapiens]; medicine (FTO nhances melanoma tumorigenesis in mice. Knockdown of FTO increases m6A methylation in critical protumorigenic melanoma cell-intrinsic genes including PD-1, CXCR4, and SOX10, leading to increased RNA decay through the m6A reader YTHDF2. Knockdown of FTO sensitizes melanoma cells to interferon gamma and sensitizes melanoma to anti-PD-1 treatment in mice) [Mus musculus]

Yu, F.; Wei, J.; Cui, X.; Yu, C.; Ni, W.; Bungert, J.; Wu, L.; He, C.; Qian, Z. Post-translational modification of RNA m6A demethylase ALKBH5 regulates ROS-induced DNA damage response (2021), Nucleic Acids Res., 49, 5779-5797 .
Organisms: Homo sapiens
Protein: ALKBH5 (Q6P6C2)
Function: physiological function ROS significantly induces global mRNA N6-methyladenosine levels by modulating ALKBH5 post-translational modifications, leading to the rapid and efficient induction of thousands of genes. DNA damage repair genes are ALKBH5 downstream targets induced by ROS. ROS promotes ALKBH5 SUMOylation through activating ERK/JNK signaling, leading to inhibition of ALKBH5m6A demethylase activity by blocking substrate accessibility
Post-translational modification: sumoylation ROS promotes ALKBH5 sumoylation, which blocks m6A demethylase activity by inhibition of substrate accessibility. Overexpression of sumoylation-deficient ALKBH5 blocks ROS-induced mRNA m6A methylation, leading to a significant delay of DNA repair and increase of cell apoptosis
Variants: K86R/K321R ROS-induced global mRNA m6A modification is completely blocked by mutant K86R/K321R overexpression

Toh, J.; Crossley, S.; Bruemmer, K.; Ge, E.; He, D.; Iovan, D.; Chang, C. Distinct RNA N-demethylation pathways catalyzed by nonheme iron ALKBH5 and FTO enzymes enable regulation of formaldehyde release rates (2020), Proc. Natl. Acad. Sci. USA, 117, 25284-25292 .
Organisms: Homo sapiens
Protein: ALKBH5 (Q6P6C2), FTO (Q9C0B1) (ALKBH5 (Q6P6C2): isoform ALKBH5)
Function: metabolism comparison of isoforms FTO and ALKBH5. FTO behaves like a classical nonheme Fe(II)-2OG-dependent dioxygenase by performing stepwise oxidation, whereas ALKBH5 catalyzes a unique direct 6-methyladenosine-to-adenosine conversion with rapid release of formaldehyde. A catalytic R130/K132/Y139 triad within ALKBH5 facilitates release of formaldehyde via an covalent-based demethylation mechanism with direct detection of a covalent intermediate. In a mechanistic model for ALKBH5, K132 promotes Schiff base formation on hm6A, which may then undergo subsequent nucleophilic attack by K132 or Y139. Y139 may alternatively play a role in nucleobase recognition via hydrogen bonding to the N6 nitrogen. Formation of a methylene bridge between K132 and Y139 is a probable intermediate prior to hydrolysis and may facilitate release of adeosine; metabolism comparison of isoforms FTO and ALKBH5. FTO follows a traditional oxidative N-demethylation pathway to catalyze conversion of m6A to hm6A with subsequent slow release of adenosine and formaldehyde. FTO behaves like a classical nonheme Fe(II)-2OG-dependent dioxygenase by performing stepwise oxidation, whereas ALKBH5 catalyzes a unique direct 6-methyladenosine-to-adeosine conversion. FTO gives 6-hydroxymethyladenosine as a major product and 6-formyladenosine as a minorproduct
Variants: K132Q mutant furnishes the ALKBH5 enzyme with an m6A demethylation profile that resembles that of isoform FTO
Names used: FTO